MNXR200067: phospholipid-hydroperoxide glutathione peroxidase

Reaction: glutathione disulfide (MNXM1371191) + 13(S)-HOTrE (MNXM723256) + H2O (WATER) = H(+) (MNXM1) + 2 glutathione (MNXM490899) + (13S)-hydroperoxy-(9Z,11E,15Z)-octadecatrienoate (MNXM732341)
Mass and charge balanced.
Compounds:
- glutathione disulfide (MNXM1371191; chebi:58297), C20H30N6O12S2, charge -2, SMILES [NH3+][C@@H](CCC(=O)N[C@@H](CSSC[C@H](NC(=O)CC[C@H]([NH3+])C(=O)[O-])C(=O)NCC(=O)[O-])C(=O)NCC(=O)[O-])C(=O)[O-]
- 13(S)-HOTrE (MNXM723256; chebi:84441), C18H30O3, charge 0, SMILES CC/C=C\C[C@H](O)/C=C/C=C\CCCCCCCC(=O)O
- H2O (WATER; mnx:WATER), H2O, charge 0, SMILES [H]O[H]
- H(+) (MNXM1; mnx:PROTON), H, charge 1, SMILES [H+]
- glutathione (MNXM490899; chebi:57925), C10H16N3O6S, charge -1, SMILES [NH3+][C@@H](CCC(=O)N[C@@H](CS)C(=O)NCC(=O)[O-])C(=O)[O-]
- (13S)-hydroperoxy-(9Z,11E,15Z)-octadecatrienoate (MNXM732341; chebi:58757), C18H29O4, charge -1, SMILES CC/C=C\C[C@@H](/C=C/C=C\CCCCCCCC(=O)[O-])OO
EC numbers: 1.11.1.12 (phospholipid-hydroperoxide glutathione peroxidase)

The same reaction in each source database:
- MetaCyc RXN-23471: 13(S)-HpOTre + 2 glutathione => 13(S)-HOTrE(alpha) + H2O + glutathione disulfide
